# ZNF746 (zinc finger protein 746)

Organism: Homo sapiens
Source: PhosphoSitePlus regulatory sites

Modified sites with a known effect (5):
- Y137 phosphorylation: ETLVSLDyAISKPEV | function: activity, induced; molecular association, regulation; acetylation; intracellular localization; phosphorylation; enzymatic activity, induced | process: apoptosis, induced; transcription, inhibited; signaling pathway regulation | protein binding: TIF1B (induced) | note: induces p53 phosphorylation and activation and c-Abl activation, inhibits histone acetylation, regulates MDM4-p53/PGC-1-NRF1 pathway | PMID 34581802
- K189 sumoylation: PDLLMQIkQEGELQL | process: transcription, inhibited | PMID 31856708; 33077496
- K286 sumoylation: EDVKIVIkTEVQEEE | process: transcription, inhibited | PMID 33077496
- S322 phosphorylation: QATRFFPsPAQEGAW | function: protein degradation; ubiquitination | note: protective effect of DA neuron toxicity | PMID 28122242
- S613 phosphorylation: APPDPFKsPASKGPL | function: protein degradation; ubiquitination | note: protective effect of DA neuron toxicity | PMID 28122242

Protein type: C2H2-type zinc finger protein; Transcription regulation
UniProt: Q6NUN9
